MNXR159920: Short O-antigen polysaccharide consisting of 15 repeat units group O:39 to lipopolysaccharide ligase

Reaction: Periplasmic lipopolysaccharide group O:39 with a short O antigen polysaccharide + undecaprenyl diphosphate = Periplasmic O antigen group O:39 polysaccharide with a short chain length (15 repeat units) + Core oligosaccharide lipid A
Not balanced or not checked.

The same reaction in each source database:
- BiGG OA39LST (Short O-antigen polysaccharide consisting of 15 repeat units group O:39 to lipopolysaccharide ligase): H+ + Undecaprenyl diphosphate + Periplasmic lipopolysaccharide group O:39 with a short O antigen polysaccharide = Core oligosaccharide lipid A + Periplasmic O antigen group O:39 polysaccharide with a short chain length (15 repeat units)
